A compound

Properties
- Formula: C15H10O13S2
- Exact mass: 461.9563
- Mol weight: 462.37

Reactions
- 3'-Phosphoadenylyl sulfate + Quercetin 3-sulfate <=> Adenosine 3',5'-bisphosphate + this compound (R02632, EC 2.8.2.26)
- 3'-Phosphoadenylyl sulfate + this compound <=> Adenosine 3',5'-bisphosphate + Quercetin 3,3',7-trissulfate (R03289, EC 2.8.2.28)

Pathways
- Flavone and flavonol biosynthesis (map00944)

Classification
- Lipids > PK  Polyketides > PK12 Flavonoids > PK1211 Flavones and Flavonols
- Phytochemical compounds > Flavonoids > Flavonoids > Flavonols

This compound is Quercetin 3,3'-bissulfate.
KEGG compound C01155

Cross-references
- PubChem: 4383
- LIPIDMAPS: LMPK12112308
- KNApSAcK: C00004960
- NIKKAJI: J2.731.657C
